TKTL2 (Homo sapiens): relations recorded in Comparative Toxicogenomics Database

TKTL2 is affected by Arsenic [PMID 25304211]; aflatoxin B1 [PMID 27153756]; benzo[a]pyrene [PMID 27901495]; bisphenol A [PMID 31601247]; valproic acid [PMID 29154799].